A compound

[Properties]
Formula: C8H12N2
Exact mass: 136.1000
Mol weight: 136.19

Name of this compound: Phenelzine
KEGG compound C07430

[Comment]
Same as: D08349

[Cross-references]
CAS: 51-71-8
PubChem: 9634
ChEBI: 8060
NIKKAJI: J4.125D
